PRKCG (protein kinase C gamma)
Homo sapiens, iPTMnet

Substrates (phosphorylation sites) (35):
- STXBP1 (syntaxin binding protein 1): S306 (HPRD); S313 (HPRD); PMID 12519779, 8631738, 12950453
- GRIN1 (glutamate ionotropic receptor NMDA type subunit 1): S890 (neXtProt); PMID 15936117
- GSK3A (glycogen synthase kinase 3 alpha): S21 (HPRD); S21 (SIGNOR); PMID 11035810, 11749387, 11884598, 12054501, 18691976, 19413330
- TNNI3 (troponin I3, cardiac type): S42 (SIGNOR); S44 (SIGNOR); PMID 15769444
- OCLN (occludin): S340 (HPRD); PMID 11502742
- PA2G4 (proliferation-associated 2G4): S363 (HPRD); T366 (HPRD); S363 (SIGNOR); T366 (SIGNOR); PMID 11325528, 20068231
- RPS6KB2 (ribosomal protein S6 kinase B2): S473 (SIGNOR); PMID 12529391
- GRIA4 (glutamate ionotropic receptor AMPA type subunit 4): S862 (neXtProt); S862 (SIGNOR); PMID 12471040, 12536214
- CD5 (CD5 molecule): T434 (HPRD); T436 (HPRD); T434 (SIGNOR); T436 (SIGNOR); PMID 11123317
- GRIN2B (glutamate ionotropic receptor NMDA type subunit 2B): S1303 (HPRD); S1323 (HPRD); PMID 11306676, 12147342, 8940188
- NRGN (neurogranin): S36 (HPRD); PMID 8080473
- IRS1 (insulin receptor substrate 1): S1101 (HPRD); PMID 15364919
- STK17B (serine/threonine kinase 17b): S351 (neXtProt); PMID 18084041
- SDC2 (syndecan 2): S187 (HPRD); S188 (HPRD); PMID 19901323, 9244383
- RAF1 (Raf-1 proto-oncogene, serine/threonine kinase): S497 (SIGNOR); S619 (SIGNOR); PMID 8288587
- CYTH2 (cytohesin 2): S392 (HPRD); S391 (HPRD); S392 (SIGNOR); PMID 10531036
- ANXA1 (annexin A1): S27 (SIGNOR); PMID 24103589
- PSEN1 (presenilin 1): S346 (SIGNOR); PMID 14576165
- HABP4 (hyaluronan binding protein 4): T354 (HPRD); T375 (HPRD); T354 (SIGNOR); T375 (SIGNOR); PMID 14699138
- PEBP1 (phosphatidylethanolamine binding protein 1): S153 (HPRD); PMID 12551925, 14654844, 20068231, 20166139
- CASR (calcium sensing receptor): T888 (HPRD); PMID 9694886
- EIF4E (eukaryotic translation initiation factor 4E): S209 (HPRD); PMID 8662663
- GRK2 (G protein-coupled receptor kinase 2): S29 (HPRD); S29 (SIGNOR); PMID 11042191
- CHAT (choline O-acetyltransferase): S464 (HPRD); S465 (HPRD); S558 (HPRD); S594 (HPRD); T373 (HPRD); S346 (HPRD); S347 (HPRD); S440 (HPRD); S476 (HPRD); T255 (HPRD); S464 (SIGNOR); S465 (SIGNOR); S558 (SIGNOR); S594 (SIGNOR); T373 (SIGNOR); PMID 15381704
- TOP2A (DNA topoisomerase II alpha): S29 (HPRD); S29 (SIGNOR); PMID 12569090, 18691976, 19007248, 19691289, 7499337
- GJA1 (gap junction protein alpha 1): S368 (HPRD); S368 (neXtProt); PMID 10871288, 15459208, 12601045, 15642736
- DGKG (diacylglycerol kinase gamma): S779 (neXtProt); S782 (neXtProt); PMID 16905533
- VTN (vitronectin): S381 (HPRD); PMID 9030777
- DAB2 (DAB adaptor protein 2): S24 (HPRD); PMID 10542228
- ARHGEF7 (Rho guanine nucleotide exchange factor 7): S518 (SIGNOR); S761 (SIGNOR); PMID 25009260
- APTX (aprataxin): T125 (SIGNOR); PMID 19561170
- GRM5 (glutamate metabotropic receptor 5): S840 (HPRD); PMID 15894802
- NOS3 (nitric oxide synthase 3): T495 (SIGNOR); PMID 24379783
- KIR3DL1 (killer cell immunoglobulin like receptor, three Ig domains and long cytoplasmic tail 1): S415 (SIGNOR); PMID 17911614
- HSP90AA1 (heat shock protein 90 alpha family class A member 1): T115 (SIGNOR); T425 (SIGNOR); T603 (SIGNOR); PMID 24117238
